MNXR133957: D-alanine--D-alanine ligase

Reaction: UDPMurNAc(oyl-L-Ala-gamma-D-Glu-L-Lys-D-Ala-D-Ser) (MNXM162003) + H(+) (MNXM1) + ADP (MNXM40333) + phosphate (MNXM9) = ATP (MNXM3) + D-alanyl-D-serine (MNXM5113) + UDP-N-acetyl-alpha-muramoyl-L-alanyl-D-alpha-glutamyl-L-lysine (MNXM739164)
Mass and charge balanced.
Compounds:
- UDPMurNAc(oyl-L-Ala-gamma-D-Glu-L-Lys-D-Ala-D-Ser) (MNXM162003; chebi:176932), C40H65N9O27P2, charge 0, SMILES CC(=O)N[C@H]1[C@@H](OP(=O)(O)OP(=O)(O)OC[C@H]2O[C@@H](N3C=CC(=O)NC3=O)[C@H](O)[C@@H]2O)O[C@H](CO)[C@@H](O)[C@@H]1O[C@H](C)C(=O)N[C@@H](C)C(=O)N[C@H](CCC(=O)N[C@@H](CCCCN)C(=O)N[C@H](C)C(=O)N[C@H](CO)C(=O)O)C(=O)O
- H(+) (MNXM1; mnx:PROTON), H, charge 1, SMILES [H+]
- ADP (MNXM40333; chebi:456216), C10H12N5O10P2, charge -3, SMILES NC1=NC=NC2=C1N=CN2[C@@H]1O[C@H](COP(=O)([O-])OP(=O)([O-])[O-])[C@@H](O)[C@H]1O
- phosphate (MNXM9; chebi:43474), HO4P, charge -2, SMILES [H]OP(=O)([O-])[O-]
- ATP (MNXM3; chebi:30616), C10H12N5O13P3, charge -4, SMILES NC1=NC=NC2=C1N=CN2[C@@H]1O[C@H](COP(=O)([O-])OP(=O)([O-])OP(=O)([O-])[O-])[C@@H](O)[C@H]1O
- D-alanyl-D-serine (MNXM5113; chebi:60390), C6H12N2O4, charge 0, SMILES C[C@@H]([NH3+])C(=O)N[C@H](CO)C(=O)[O-]
- UDP-N-acetyl-alpha-muramoyl-L-alanyl-D-alpha-glutamyl-L-lysine (MNXM739164; chebi:9837), C34H55N7O24P2, charge 0, SMILES CC(=O)N[C@H]1[C@@H](OP(=O)(O)OP(=O)(O)OC[C@H]2O[C@@H](N3C=CC(=O)NC3=O)[C@H](O)[C@@H]2O)O[C@H](CO)[C@@H](O)[C@@H]1O[C@H](C)C(=O)N[C@@H](C)C(=O)N[C@H](CCC(=O)O)C(=O)N[C@@H](CCCCN)C(=O)O
EC numbers: 6.3.2.4 (D-alanine--D-alanine ligase)

The same reaction in each source database:
- SABIO-RK 9742: ATP + UDP-N-acetylmuramoyl-L-alanyl-D-glutamyl-L-lysine + D-Alanyl-D-serine = ADP + Phosphate + UDP-N-acetylmuramoyl-L-alanyl-D-glutamyl-L-lysyl-D-alanyl-D-serine
